Napropamide
KEGG compound C18868

Properties:
Formula: C17H21NO2
Exact mass: 271.1572
Mol weight: 271.35

Classification:
Pesticides > Pesticides > Herbicides > Amide herbicides

Cross-references:
CAS: 15299-99-7
PubChem: 124489540
ChEBI: 82025
